EBV-deregulated NFKB signaling pathway in oncogenesis
The interplay between EBV and KSHV viral products and NF-κB pathway in oncogenesis. J. Charostad, et al. Infect Agent Cancer. 2020;15:62. PMC7559203, Fig. 2

EBV-deregulated NF-κB signaling pathway in oncogenesis. Viral products serve different strategies to activate NF-κB cascade. However, some may induce opposite effect. EAL; EBV-associated lymphomas, Lyt; lytic, Lat; latent

Text mining of the figure suggests these Homo sapiens genes: SYK, LYN, GC, SMAD4, LAT, BID
